EC 3.2.1.22: alpha-galactosidase (BRENDA) (part 13 of 19)
Reaction: Hydrolysis of terminal, non-reducing alpha-D-galactose residues in alpha-D-galactosides, including galactose oligosaccharides, galactomannans and galactolipids

Variants (continued):
- R356W (reduced activity); Homo sapiens [Ishii 2007]
- R556A (27.6% activity compared to wild-type using 4-nitrophenyl-alpha-D-galactopyranoside as a substrate); Flavobacterium sp. [Zhou 2010]
- S126C (2,6-dithiopurine has no effect on this mutant enzyme); Homo sapiens [Citro 2016]
- S126C (the mutant shows about 3% activity compared to the wild type enzyme); Homo sapiens [Lukas 2013]
- S126G (the mutant shows about 52% activity compared to the wild type enzyme); Homo sapiens [Lukas 2013]
- S126I (the mutant shows about 38% activity compared to the wild type enzyme); Homo sapiens [Lukas 2013]
- S126N (the mutant shows about 17% activity compared to the wild type enzyme); Homo sapiens [Lukas 2013]
- S126R (the mutant shows about 20% activity compared to the wild type enzyme); Homo sapiens [Lukas 2013]
- S126T (the mutant shows about 48% activity compared to the wild type enzyme); Homo sapiens [Lukas 2013]
- S297F mutation isolated in patient with Fabry disease. 1-Deoxygalactonojirimycin has no significant effect on catalytic activity; Homo sapiens [Park 2009]
- S548A (mutant shows no activity); Flavobacterium sp. [Zhou 2010]
- S65A (KM-value and maximal velocity with 4-methylumbelliferyl alpha-D-galactoside as substrate are similar to the wild-type values. The stability of the mutant enzyme at neutral pH is reduced to 29% of the wild-type enzyme. The intracellular activity in COS1 cells is 26% of the wild-type activity. Intracellular activity in COS1 cells is enhanced to 44% of wild-type activity by cultivation of cells with 1-deoxygalactonojirimycin); Homo sapiens [Ishii 2000]
- S65T (KM-value and maximal velocity with 4-methylumbelliferyl alpha-D-galactoside as substrate are similar to the wild-type values. The stability of the mutant enzyme at neutral pH is reduced to 4% of the wild-type enzyme. The intracellular activity in COS1 cells is 9% of the wild-type activity. Intracellular activity in COS1 cells is enhanced to 34% of wild-type activity by cultivation of cells with 1-deoxygalactonojirimycin); Homo sapiens [Ishii 2000]
- W336A (the mutant shows about 28fold reduced catalytic efficiency compared to the wild type); Geobacillus stearothermophilus [Merceron 2012]
- W336D (the mutant shows severely reduced catalytic efficiency compared to the wild type); Geobacillus stearothermophilus [Merceron 2012]
- W336F (the mutant shows about 3fold increased catalytic efficiency compared to the wild type); Geobacillus stearothermophilus [Merceron 2012]
- W336N (the mutant shows about 10fold reduced catalytic efficiency compared to the wild type); Geobacillus stearothermophilus [Merceron 2012]
- W336S (the mutant shows about 100fold reduced catalytic efficiency compared to the wild type); Geobacillus stearothermophilus [Merceron 2012]
- W85Y (no significant changes in the kinetic parameters of hydrolysis); Thermotoga maritima [Bobrov 2013]
- Y232R (mutant is highly unstable, no kinetic data available); Saccharomyces cerevisiae [Fernandez-Leiro 2010b]

Subunits:
- one of the enzyme preparations, P1, shows a single protein with 33000 Da and the second preparation, P2, has two proteins with 31000 Da and 33000 Da; Glycine max [Guimaraes 2001]
- x * 108000, SDS-PAGE; Aspergillus terreus [Shankar 2009]
- x * 30000, SDS-PAGE; Arachis hypogaea [Bryant 2001]
- x * 33000, enzyme form P1, SDS-PAGE; Glycine max [Guimaraes 2001]
- x * 39800, calculation from nucleotide sequence; Solanum lycopersicum [Feurtado 2001]
- x * 44000, SDS-PAGE; Vicia faba [Celem 2008]
- x * 45000, SDS-PAGE; Saccharopolyspora erythraea [Post 2005]
- x * 46000, SDS-PAGE; Homo sapiens [Lukas 2013]
- x * 46000, mature enzyme, SDS-PAGE; Homo sapiens [Citro 2016]
- x * 46000, wild-type and mutant enzymes S65T, S65A and E66D, SDS-PAGE; Homo sapiens [Ishii 2000]
- x * 51000, SDS-PAGE; Halalkalibacterium halodurans [Anggraeni 2008]
- x * 52000, as SDS-PAGE analysis might overestimate the molecular size of glycoproteins it seems probable that the native alpha-galactosidase 2 is a tetramer, SDS-PAGE; Carica papaya [Soh 2006]
- x * 54500, MALDI-TOF, x * 60000, SDS-PAGE, extracellular enzyme; Debaryomyces hansenii [Viana 2009]
- x * 54800, MALDI-TOF, x * 61000, SDS-PAGE, intracellular enzyme; Debaryomyces hansenii [Viana 2009]
- x * 57000, SDS-PAGE; Thermomyces lanuginosus [Puchart 2000]
- x * 60000, wild type enzyme and its mutants W85Y, F194K, L195C, F328A, P402D, P402S, and G385L, SDS-PAGE; Thermotoga maritima [Bobrov 2013]
- x * 61000, SDS-PAGE, x * 45856, calculated; Penicillium canescens [Sinitsyna 2008]
- x * 64000, SDS-PAGE; Aspergillus oryzae [Dhananjay 2009]
- x * 79587, calculated from amino acid sequence; Bifidobacterium longum subsp. Longum [Sasaki 2021]
- x * 80000, His-tagged enzyme, SDS-PAGE; Bifidobacterium longum subsp. Longum [Sasaki 2021]
- x * 80000, SDS-PAGE; Yersinia pestis [Cao 2008]
- x * 80000, SDS-PAGE, x * 81858, calculated; Penicillium canescens [Sinitsyna 2008]
- x * 82000, SDS-PAGE; Thermothielavioides terrestris [Saad 2012]
- x * 82300, calculated from amino acid sequence; Sphingomonas sp. [Zhou 2012]
- x * 85500, SDS-PAGE; Sphingomonas sp. [Zhou 2012]
- dimer; Homo sapiens [Kusiak 1978b]
- dimer (2 * 46000); Spodoptera frugiperda [Grossmann 2001]
- dimer (2 * 62000, SDS-PAGE); Thermotoga maritima [Miller 2001]
- dimer (2 * 64000, alpha-Gal I, alpha-Gal II and alpha-Gal III, SDS-PAGE); Aspergillus niger [Ademark 2001]
- dimer (2 * 80000, SDS-PAGE); Bifidobacterium breve, Caldanaerobius polysaccharolyticus [Xiao 2000, King 2002]
- dimer (2 * 81500, calculated, 2 * 80500, SDS-PAGE); Bifidobacterium breve [Zhao 2008]
- dimer (2 * 82950, gel filtration); Geobacillus stearothermophilus [Gote 2006]
- dimer (alpha-galactosidase A, 2 * 49800, SDS-PAGE); Homo sapiens [Scram 1981, Bishop 1981]
- dimer (or trimer, 2 * 82940, calculated); Fusarium sp. [Cao 2009a]
- homodimer; Pseudoalteromonas sp. KMM 701 [Golotin 2016]
- homodimer (2 * 80000, SDS-PAGE); Pseudoalteromonas sp. [Bakunina 2014]
- homodimer (2 * 80055, calculated from amino acid sequence); Pseudoalteromonas sp. [Balabanova 2010]
- homodimer (2 * 80300, SDS-PAGE); Pseudoalteromonas sp. [Balabanova 2010]
- homodimer (x-ray crystallography); Homo sapiens [Guce 2010]
- homopentamer (5 * 72300, SDS-PAGE); Aspergillus terreus [Ferreira 2011]
- homotetramer (4 * 84000, ultrafiltration); Limosilactobacillus fermentum [Carrera-Silva 2006]
- homotrimer (3 * 82000, SDS-PAGE); Rhizopus sp. ACCC 30795 [Cao 2009b]
- monomer; Trichoderma reesei, Thermotoga neapolitana, Rasamsonia emersonii [Zeilinger 1993, Duffaud 1997, Simila 2010]
- monomer (1 * 37000, isoform Ag-II, SDS-PAGE); Acinetobacter sp. [E 2015]
- monomer (1 * 38000); Tachigali multijuga [Fialho 2008]
- monomer (1 * 39950, calculation from nucleotide sequence); Oryza sativa [Kim 2002]
- monomer (1 * 40000, SDS-PAGE); Helianthus annuus [Kim 2003]
- monomer (1 * 41000, SDS-PAGE); Oryza sativa [Kim 2002]
- monomer (1 * 43000, SDS-PAGE); Haliotis corrugata [Kusumoto 2000]
- monomer (1 * 45000, SDS-PAGE); Saccharopolyspora erythraea [Post 2005]
- monomer (1 * 50000, SDS-PAGE); Aspergillus terreus [Ferreira 2011]
- monomer (1 * 61000, SDS-PAGE); Thermotoga neapolitana [Miller 2001]
- monomer (1 * 62000, SDS-PAGE); Diehliomyces microsporus [Yang 2015]
- monomer (1 * 65000, isoform Ag-I, SDS-PAGE); Acinetobacter sp. [E 2015]
- monomer (1 * 93000, SDS-PAGE); Thermomyces lanuginosus [Rezessy-Szabo 2007b]
- monomer (1 * 99000, SDS-PAGE); Pleurotus floridanus [Ramalingam 2007]
- monomer (SDS-PAGE and disc gel electrophoresis); Aspergillus tamarii [Civas 1984a]
- monomer (alpha-galactosidase II); Umbelopsis vinacea [Shibuya 1999]
- octamer (8 * 53514, calculation from nucleotide sequence); Thermus sp. T2 [Ishiguro 2001]
- tetramer; Vicia faba, Vigna radiata, Geobacillus stearothermophilus, Phanerodontia chrysosporium [Dey 1986, Dey 1984, Pederson 1980, Brumer III 1999a]
- tetramer (4 * 117000, SDS-PAGE); Aspergillus niger [Ademark 2001]
- tetramer (4 * 24000, SDS-PAGE); Homo sapiens [Mapes 1973a]
- tetramer (4 * 56000, SDS-PAGE); Ganoderma lucidum [Sripuan 2003]
- tetramer (4 * 60000, SDS-PAGE); Phanerodontia chrysosporium [Brumer III 1999b]
- tetramer (4 * 80000); Corynebacterium murisepticum [Nadkarni 1992]
- tetramer (4 * 80300); Geobacillus stearothermophilus [Fridjonsson 1999]
- tetramer (4 * 83000, SDS-PAGE); Aspergillus nidulans [Nakai 2010]
- tetramer (4 * 85141, calculated, 4 * 85000, SDS-PAGE); Rhizomucor miehei [Katrolia 2012]
- tetramer (4 * 87000); Aspergillus nidulans [Rios 1993]
- tetramer (alpha-galactosidase I); Umbelopsis vinacea [Shibuya 1999]
- tetramer (alpha-galactosidase I, 4 * 31500, SDS-PAGE); Vigna unguiculata [Alani 1989]
- tetramer (alpha-galactosidase I, 4 * 40000, SDS-PAGE); Lens culinaris [Dey 1983]
- tetramer (analytical ultracentrifugation under non-denaturing condition, 4 * 80000 Da); Saccharomyces cerevisiae [Fernandez-Leiro 2010b]
- tetramer (crystal structure, four identical monomers form a tightly packed tetramer where three monomers contribute to the structural integrity of the active site in each monomer); Lactobacillus acidophilus [Fredslund 2011]
- tetramer (the tetramer shows alpha-galactosidase- and hemagglutinin-activity, the monomer only shows alpha-galactosidase-activity); Glycine max [Del Campillo 1982]
- tetramer (x-ray crystallography); Umbelopsis vinacea [Fujimoto 2009]
- trimer; Saccharolobus solfataricus [Brouns 2006]
- trimer (3 * 82800, calculated, 3 * 85000, SDS-PAGE); Bifidobacterium bifidum [Goulas 2009]
- trimer (alpha-galactosidase I, 3 * 85000); Bacteroides ovatus [Gheradini 1985]
- trimer (alpha-galactosidase II, 3 * 80500); Bacteroides ovatus [Gheradini 1985]
- trimer (or dimer, 3 * 82940, calculated); Fusarium sp. [Cao 2009a]

Molecular weight:
- 101000 Da (gel filtration); Homo sapiens [Bishop 1981]
- 103000 Da (gel filtration); Homo sapiens [Kusiak 1978a]
- 103000 Da (gel filtration, alpha-galactosidase A); Homo sapiens [Kusiak 1978b]
- 108000 Da (x * 108000, SDS-PAGE); Aspergillus terreus [Shankar 2009]
- 110000 Da (SDS-PAGE, recombinant protein); Rasamsonia emersonii [Simila 2010]
- 111000 Da (alpha-galactosidase I, gel filtration); Vigna unguiculata [Alani 1989]
- 117000 Da (alpha-Gal I, alpha-Gal II and alpha-Gal III, gel filtration); Aspergillus niger [Ademark 2001]
- 117000 Da (gel filtration, alpha-galactosidase B); Homo sapiens [Kusiak 1978b]
- 121600 Da (alpha-galactosidase I, gel filtration); Pisum sativum [Dey 1972]
- 125000 Da (gel filtration); Thermotoga maritima [Miller 2001]
- 125900 Da (alpha-galactosidase I, gel filtration); Phaseolus vulgaris [Dey 1972]
- 149300 Da (gel filtration); Phaseolus vulgaris [Dhar 1994]
- 150000 Da (gel filtration); Monascus pilosus, Mus musculus [Wong 1986, Lusis 1976]
- 150000 gel filtration; Homo sapiens [Beutler 1972]
- 150000-200000 Da (alpha-galactosidase II, calculated from cDNA); Umbelopsis vinacea [Shibuya 1999]
- 152000 Da (PAGE); Bifidobacterium breve [Zhao 2008]
- 159000 Da (alpha-galactosidase I, gel filtration); Helianthus annuus [Dey 1972]
- 160000 Da (alpha-galactosidase I, gel filtration); Lens culinaris, Vigna radiata [Dey 1983, Dey 1984]
- 160000 Da (gel filtration); Pseudoalteromonas sp., Pseudoalteromonas sp. KMM 701 [Bakunina 2014, Golotin 2016]
- 160000 Da (non-denaturing PAGE); Bifidobacterium breve [Xiao 2000]
- 165900 Da (gel filtration); Geobacillus stearothermophilus [Gote 2006]
- 166000 Da (dormant seeds, alpha-galactosidase I, gel filtration); Vicia sativa [Dey 1972]
- 167000 Da (alpha-galactosidase I, gel filtration); Acer pseudoplatanus [Dey 1972]
- 17000 Da (alpha-galactosidase II, gel filtration); Lupinus angustifolius [Plant 1982]
- 170000 Da (alpha-galactosidase2, gel filtration); Carica papaya [Soh 2006]
- 170000 Da (gel filtration); Dictyostelium discoideum, Pseudoalteromonas sp. [Kilpatrick D.C.; Stirling 1976, Balabanova 2010]
- 176000 Da (gel filtration); Caldanaerobius polysaccharolyticus [King 2002]
- 19000 Da (alpha-galactosidase II, gel filtration); Solanum lycopersicum [Pressey 1984]
- 195000 Da (alpha-galactosidase I, gel filtration); Vicia dumetorum [Dey 1972]
- 209000 Da (alpha-galactosidase I, gel filtration); Vigna radiata var. radiata, Vicia faba [Dey 1972]
- 21000 Da (gel filtration); Cocos nucifera [Balasubramaniam 1986]
- 210000 Da (gel filtration); Trametes cinnabarina, Rhizopus sp. ACCC 30795 [Ohtakara 1984, Cao 2009b]
- 215000 Da (gel filtration, alpha-galactosidase I); Castanea sativa [Dey 1981a]
- 220000 Da (and 320000, PAGE); Fusarium sp. [Cao 2009a]
- 225000 Da (gel filtration); Saccharolobus solfataricus [Brouns 2006]
- 23000 Da (alpha-D-galactosidase A, gel filtration); Cocos nucifera [Mujer 1984]
- 23000 Da (gel filtration); Helianthus annuus [Dey 1972]
- 230000-270000 Da (alpha-galactosidase I, calculated from cDNA); Umbelopsis vinacea [Shibuya 1999]
- 24000 Da (4 * 24000, SDS-PAGE); Homo sapiens [Mapes 1973a]
- 240000 Da (gel filtration); Acremonium chrysogenum, Umbelopsis vinacea [Zaprometova 1988, Fujimoto 2009]
- 243000 Da (gel filtration); Bifidobacterium bifidum [Goulas 2009]
- 249000 Da (gel filtration); Ganoderma lucidum [Sripuan 2003]
- 25000 Da (gel filtration); Cyamopsis tetragonoloba [Dey 1972]
- 25000 Da (smaller form, gel filtration); Cucumis sativus [Smart 1980]
- 250000 Da (gel fitlration); Phanerodontia chrysosporium [Brumer III 1999b]
- 254000 Da (disc gel electrophoresis, alpha-galactosidase II); Aspergillus tamarii [Civas 1984b]
- 26000 Da (gel filtration); Coffea sp. [Dey 1972]
- 26000-34000 Da (gel filtration); Saccharopolyspora erythraea [Post 2005]
- 260000 Da (gel filtration); Lactobacillus acidophilus [Fredslund 2011]
- 265000 Da (disc gel electrophoresis, alpha-galactosidase I); Aspergillus tamarii [Civas 1984b]
- 26600 Da (alpha-D-galactosidase B, gel filtration); Cocos nucifera [Mujer 1984]
- 280000 Da (disc gel electrophoresis, alpha-galactosidase I); Geobacillus stearothermophilus [Pederson 1980]
- 29000 Da (alpha-galactosidase 3, gel filtration); Carica papaya [Soh 2006]
- 29000 Da (alpha-galactosidase II1, gel filtration); Vigna unguiculata [Alani 1989]
- 30000 Da (alpha-galactosidase II2, gel filtration); Vigna unguiculata [Alani 1989]
- 30000 Da (germinated seeds, gel filtration); Vicia sativa [Dey 1972]
- 30000 Da (x * 30000, SDS-PAGE); Arachis hypogaea [Bryant 2001]
- 30000-32400 Da (gel filtration); Prunus dulcis [Dey 1972]
- 300000 Da (gel filtration); Saccharomyces pastorianus [Lazo 1978]
- 312000 Da (gel filtration); Rhizomucor miehei [Katrolia 2012]
- 31500 Da (alpha-galactosidase I, 4 * 31500, SDS-PAGE); Vigna unguiculata [Alani 1989]
- 320000 Da (analytical ultracentrifugation under non-denaturing condition, tetramer); Saccharomyces cerevisiae [Fernandez-Leiro 2010b]
- 320000 Da (and 220000, PAGE); Fusarium sp. [Cao 2009a]
- 320000 Da (gel filtration); Corynebacterium murisepticum [Nadkarni 1992]
- 32300 Da (alpha-galactosidase II, gel filtration); Pisum sativum [Dey 1972]
- 325000 Da (disc gel electrophoresis, alpha-galactosidase II); Geobacillus stearothermophilus [Pederson 1980]
- 33000 Da (gel filtration); Prunus dulcis [Malhotra 1967]
- 33000 Da (x * 33000, enzyme form P1, SDS-PAGE); Glycine max [Guimaraes 2001]
- 335000 Da (gel filtration); Aspergillus nidulans [Nakai 2010]
- 336000 Da (native enzyme, ultrafiltration); Limosilactobacillus fermentum [Carrera-Silva 2006]
- 34000 Da (gel filtration); Coffea sp., Tachigali multijuga [Haibach 1991, Fialho 2008]
- 350000 Da (alpha-Gal I, gel filtration); Aspergillus niger [Ademark 2001]
- 350000 Da (gel filtration); Aspergillus terreus [Ferreira 2011]
- 360000 Da (sucrose density-gradient centrifugation); Poterioochromonas malhamensis [Dey 1981b]
- 370000 Da (gel filtration); Aspergillus nidulans [Rios 1993]
- 38000 Da (1 * 38000); Tachigali multijuga [Fialho 2008]

References:
[Plant 1982] Plant, A.R.; Moore, K.G. alpha-D-Mannosidase and alpha-D-galactosidase from protein bodies of Lupinus angustifolius cotyledons (1982), Phytochemistry, 21, 985-989.
[Kusiak 1978a] Kusiak, J.W.; Quirk, J.M.; Brady, R.O. Ceramide trihexosidase from human placenta (1978), Methods Enzymol., 50, 533-537.
[Mapes 1973a] Mapes, C.A.; Suelter, C.H.; Sweeley, C.C. Isolation and characterization of ceramide trihexosidases (form A) from human plasma (1973), J. Biol. Chem., 248, 2471-2479.
[Dey 1972] Dey, P.M.; Pridham, J.B. Biochemistry of alpha-galactosidases (1972), Adv. Enzymol. Relat. Areas Mol. Biol., 36, 91-130.
[Alani 1989] Alani, S.R.; Smith, D.M.; Markakis, P. alpha-Galactosidases of Vigna unguiculata (1989), Phytochemistry, 28, 2047-2051.
[Zaprometova 1988] Zaprometova, O.M.; Ulezlo, I.V. Isolation and purification af a mold alpha-Galactosidase (1988), Biotechnol. Appl. Biochem., 10, 232-241.
[Wong 1986] Wong, H.C.; Hu, C.A.; Yeh, H.L.; Su, W.; Lu, H.C.; Lin, C.F. Production, purification and characterization of alpha-galactosidase from Monascus pilosus (1986), Appl. Environ. Microbiol., 52, 1147-152.
[Balasubramaniam 1986] Balasubramaniam, K.; Mathew, C.D. Purification of alpha-galactosidase from coconut (1986), Phytochemistry, 25, 1819-1821.
[Dey 1983] Dey, P.M.; Campillo, E.M.D.; Lezica R.P. Characterization of a glycoprotein alpha-Galactosidase from lentil seeds (Lens culinaris) (1983), J. Biol. Chem., 258, 923-929.
[Mujer 1984] Mujer, C.V.; Ramirez, D.A.; Mendoza, E.M.T. Coconut alpha-D-galactosidase isoenzymes: isolation, purification and characterization (1984), Phytochemistry, 23, 1251-1254.
[Gheradini 1985] Gheradini, F.; Babcock, M.; Salyers, A.A. Purification and characterization of two alpha-galactosidases associated with catabolism of guar gum and other alpha-galactosides by Bacteroides ovatus (1985), J. Bacteriol., 161, 500-506.
[Dey 1986] Dey, P.M.; Naik, S.; Pridham, J.B. Properties of alpha-galactosidase II2 from Vicia faba seeds (1986), Planta, 167, 114-118.
[Ohtakara 1984] Ohtakara, A.; Mitsutomi, M.; Uchida, Y. Purification and enzymatic properties of alpha-galactosidase from Pycnoporus cinnabarinus (1984), Agric. Biol. Chem., 48, 1319-1327.
[Civas 1984a] Civas, A.; Eberhard, R.; Le Dizet, P.; Petek, F. Glycosidases induced in Aspergillus tamarii. Secreted alpha-D-galactosidase and beta-D-mannase (1984), Biochem. J., 219, 857-863.
[Civas 1984b] Civas, A.; Eberhard, R.; Le Dizet, P.; Petek, F. Glycosidases induced in Aspergillus tamarii. Mycelial alpha-D-galactosidass (1984), Biochem. J., 219, 849-855.
[Pressey 1984] Pressey, R. Tomato alpha-Galactosidases: conversion of human type B erythrocytes to type O (1984), Phytochemistry, 23, 55-58.
[Dey 1984] Dey, P.M. Characteristic features of an alpha-galactosidase from mung beans (1984), Eur. J. Biochem., 140, 385-390.
[Del Campillo 1982] Del Campillo, E.; Shannon, M. An alpha-galactosidase with hemagglutinin properties from soybean seeds (1982), Plant Physiol., 69, 628-631.
[Scram 1981] Scram, A.W.; Tager, J.M. The specificity of lysosomal hydrolases: human alpha-Galactosidas isoenzymes (1981), Trends Biochem. Sci., 6, 328-330.
[Dey 1981a] Dey, P.M. alpha-Galactosidase from sweet chestnut seeds (1981), Phytochemistry, 20, 1493-1496.
[Dey 1981b] Dey, P.M.; Kaus, H. alpha-Galactosidase of Proterioochromonas malhamensis (1981), Phytochemistry, 20, 45-48.
[Bishop 1981] Bishop, D.F.; Desnick, R.F. Affinity purification of alpha-galactosidase A from human spleen, placenta, and plasma with elemination of pyrogene contamination (1981), J. Biol. Chem., 256, 1307-1316.
[Smart 1980] Smart, E.L.; Pharr, D.M. Characterization of alpha-Galactosidas from cucumber leaves (1980), Plant Physiol., 66, 731-734.
[Pederson 1980] Pederson, D.M.; Goodman, R. Isozymes of alpha-Galactosidas from Bacillus stearothermophilus (1980), Can. J. Microbiol., 26, 978-984.
[Lazo 1978] Lazo, P.S.; Ochoa, A.G.; Gascon, S. alpha-Galactosidase (melibiase) from Saccharomyces carlsbergensis: structural and kinetic properties (1978), Arch. Biochem. Biophys., 191, 316-324.
[Kusiak 1978b] Kusiak, J.W.; Quirk, J.M.; Brady, R.O. Purification and properties of the two major isozymes of alpha-galactosidase from human placenta (1978), J. Biol. Chem., 253, 184-190.
[Kilpatrick D.C.; Stirling 1976] Kilpatrick D.C.; Stirling, J.L. Properties and developmental regulation of an alpha-galactosidase from Dictyostelium discoideum (1976), Biochem. J., 158, 409-417.
[Lusis 1976] Lusis, A.J.; Paigen, K. Properties of mouse alpha-galactosidase (1976), Biochim. Biophys. Acta, 437, 487-497.
[Beutler 1972] Beutler, E.; Kuhl, W. Purification and properties of human alpha-galactosidases (1972), J. Biol. Chem., 247, 7195-7200.
[Malhotra 1967] Malhotra, O.P.; Dey.P.M. Purification and physical properties of sweet almond alpha Galactosidas (1967), Biochem. J., 103, 508-513.
[Dhar 1994] Dhar, M.; Mitra, M.; Hata, J.; Butnariu, O.; Smith, D. Purification and characterization of Phaseolus vulgaris alpha-D-galactosidasr isozymes (1994), Biochem. Mol. Biol. Int., 34, 1055-1062.
[Fridjonsson 1999] Fridjonsson, O.; Watzlawick, H.; Gehweiler, A.; Mattes, R. Thermostable alpha-Galactosidas from Bacillus stearothermophilus NUB3621: cloning, sequencing and characterization (1999), FEMS Microbiol. Lett., 176, 147-153.
[Brumer III 1999a] Brumer III, H.; Sims, P.F.G.; Sinnott.M.L. Lignocellulose degradation by Phanerochaete chrysosporium: purification and characterization of the main alpha-galactosidase (1999), Biochem. J., 339, 43-53.
[Zeilinger 1993] Zeilinger, S.; Kristufek, D.; Arisan-Atac, I.; Hodits, R.; Kubicek, C.P. Conditions of formation, purification, and characterization of an alpha-galactosidase of Trichoderma reesei RUT C-30 (1993), Appl. Biochem. Biotechnol., 59, 1347-1353.
[Duffaud 1997] Duffaud, G.D.; McCutchen, C.M.; Leduc, P.; Parker, K.N.; Kelly, R.M. Purification and characterization of extremely thermostable beta-mannanase, beta-mannosidase, and alpha-galactosidase from the hyperthermophilic eubacterium Thermotoga neopolitana 5068 (1997), Appl. Biochem. Biotechnol., 63, 169-177.
[Haibach 1991] Haibach, F.; Hata, J.; Mitra, M.; Dhar, M.; Harmata, M.; Sun, P.; Smith, D. Purification and characterization of a coffea canephora alpha-D-galactosidas isozyme (1991), Biochem. Biophys. Res. Commun., 181, 1564-1571.
[Nadkarni 1992] Nadkarni, M.A.; Nair, C.K.K.; Pandey, N.V.; Pradhan, D.S. Characterization of alpha-galactosidase from Corynebacterium muresepticum and mechanism of its induction (1992), J. Gen. Appl. Microbiol., 38, 23-34.
[Rios 1993] Rios, S.; Pedregosa, A.M.; Monistrol, I.F.; Laborda, F. Purification and molecular properties of an alpha-galactosidase synthesized and secreted by Aspergillus nidulans (1993), FEMS Microbiol. Lett., 112, 35-42.
[Shibuya 1999] Shibuya, H.; Kobayashi, H.; Yoshida, S.; Kaneko, S.; Park, G.G.; Kusakabe, I. Purification and characterization of recombinant Mortierella vinacea alpha-galactosidase I and II expressed in Saccharomyces cerevisiae (1999), Biosci. Biotechnol. Biochem., 63, 1096-1099.
[Ishiguro 2001] Ishiguro, M.; Kaneko, S.; Kuno, A.; Koyama, Y.; Yoshida, S.; Park, G.G.; Sakakibara, Y.; Kusakabe, I.; Kobayashi, H. Purification and characterization of the recombinant Thermus sp. strain T2 alpha-galactosidase expressed in Escherichia coli (2001), Appl. Environ. Microbiol., 67, 1601-1606.
[Ishii 2000] Ishii, S.; Suzuki, Y.; Fan, J.Q. Role of Ser-65 in the activity of alpha-galactosidase A: characterization of a point mutation (S65T) detected in a patient with Fabry disease (2000), Arch. Biochem. Biophys., 377, 228-233.
[Puchart 2000] Puchart, V.; Vrsanska, M.; Bhat, M.K.; Biely, P. Purification and characterization of alpha-galactosidase from a thermophilic fungus Thermomyces lanuginosus (2000), Biochim. Biophys. Acta, 1524, 27-37.
[Sripuan 2003] Sripuan, T.; Aoki, K.; Yamamoto, K.; Tongkao, D.; Kumagai, H. Purification and characterization of thermostable alpha-galactosidase from Ganoderma lucidum (2003), Biosci. Biotechnol. Biochem., 67, 1485-1491.
[Xiao 2000] Xiao, M.; Tanaka, K.; Quian, X.M.; Yamamoto, K.; Kumagai, H. High-yield production and characterization of alpha-galactosidase from Bifidobacterium breve grown on raffinose (2000), Biotechnol. Lett., 22, 747-751.
[Kim 2003] Kim, W.D.; Kaneko, S.; Park, G.G.; Tanaka, H.; Kusakabe, I.; Kobayashi, H. Purification and characterization of alpha-galactosidase from sunflower seeds (2003), Biotechnol. Lett., 25, 353-358.
[Grossmann 2001] Grossmann, G.A.; Terra, W.R. alpha-Galactosidases from the larval midgut of Tenebrio molitor (coleoptera) and Spodoptera frugiperda (lepidoptera) (2001), Comp. Biochem. Physiol. B, 128, 109-122.
[Kusumoto 2000] Kusumoto, K.; Shirahata, S.; Kamei, Y. Purification and characterization of alpha-D-galactosidase produced by ADG cell line established from abalon digestive gland (2000), Cytotechnology, 33, 47-52.
[Ademark 2001] Ademark, P.; Larsson, M.; Tjerneld, F.; Stalbrand, H. Multiple alpha-galactosidases from Aspergillus niger: purification, characterization and substrate specificities (2001), Enzyme Microb. Technol., 29, 441-448.
[King 2002] King, M.R.; White, B.A.; Blaschek, H.P.; Chassy, B.M.; Mackie, R.I.; Cann, I.K.O. Purification and characterization of a thermostable alpha-galactosidase from Thermoanaerobacterium polysaccharolyticum (2002), J. Agric. Food Chem., 50, 5676-5682.
[Feurtado 2001] Feurtado, J.A.; Banik, M.; Bewley, J.D. the cloning and characterization of alpha-galactosidase present during and following germination of tomato (Lycopersicon esculentum Mill.) seed (2001), J. Exp. Bot., 52, 1239-1249.
[Bryant 2001] Bryant, R.J.; Rao, D.R. Purification and characterization of alpha-galactosidase from peanuts (2001), J. Food Biochem., 25, 139-156.
[Miller 2001] Miller, E.S.; Parker, K.N.; Liebl, W.; Lam, D.; Callem, W.; Snead, M.A.; mathur, E.J.; Short, J.M.; Kelly, R.M. alpha-D-Galactosidases from Thermotoga species (2001), Methods Enzymol., 330, 246-260.
[Guimaraes 2001] Guimaraes, V.M.; Tavares de Rezende, S.; Moreira, M.A.; Goncalves de Barros, E.; Felix, C.R. Characterization of alpha-galactosidases from germinating soybean seed and their use for hydrolysis of oligosaccharides (2001), Phytochemistry, 58, 67-73.
[Kim 2002] Kim, W.D.; Kobayashi, O.; Kaneko, S.; Sakakibara, Y.; Park, G.G.; Kusakabe, I.; Tanaka, H.; Kobayashi, H. alpha-Galactosidase from cultured rice (Oryza sativa L. var. Nipponbare) cells (2002), Phytochemistry, 61, 621-630.
[Post 2005] Post, D.A.; Luebke, V.E. Purification, cloning, and properties of alpha-galactosidase from Saccharopolyspora erythraea and its use as a reporter system (2005), Appl. Microbiol. Biotechnol., 67, 91-96.
[Soh 2006] Soh, C.P.; Ali, Z.M.; Lazan, H. Characterisation of an alpha-galactosidase with potential relevance to ripening related texture changes (2006), Phytochemistry, 67, 242-254.
[Ishii 2007] Ishii, S.; Chang, H.H.; Kawasaki, K.; Yasuda, K.; Wu, H.L.; Garman, S.C.; Fan, J.Q. Mutant alpha-galactosidase A enzymes identified in Fabry disease patients with residual enzyme activity: biochemical characterization and restoration of normal intracellular processing by 1-deoxygalactonojirimycin (2007), Biochem. J., 406, 285-295.
[Carrera-Silva 2006] Carrera-Silva, E.A.; Silvestroni, A.; LeBlanc, J.G.; Piard, J.C.; Savoy de Giori, G.; Sesma, F. A thermostable alpha-galactosidase from Lactobacillus fermentum CRL722: genetic characterization and main properties (2006), Curr. Microbiol., 53, 374-378.
[Ramalingam 2007] Ramalingam, S.T.; Saraswathy, N.; Sadasivam, S.; Subha, K.; Poorani, N. Purification and properties of alpha-galactosidase from white-rot fungus Pleurotus florida (2007), Indian J. Biochem. Biophys., 44, 76-81.
[Brouns 2006] Brouns, S.J.; Smits, N.; Wu, H.; Snijders, A.P; Wright, P.C.; de Vos, W.M.; van der Oost, J. Identification of a novel alpha-galactosidase from the hyperthermophilic archaeon Sulfolobus solfataricus. (2006), J. Bacteriol., 188, 2392-2399.
[Gote 2006] Gote, M.M.; Khan, M.I.; Gokhale, D.V.; Bastawde, K.B.; Khire, J.M. Purification, characterization and substrate specificity of thermostable alpha-galactosidase from Bacillus stearothermophilus (NCIM-5146) (2006), Process Biochem., 41, 1311-1317.
[Shankar 2009] Shankar, S.K.; Dhananjay, S.K.; Mulimani, V.H. Purification and characterization of thermostable alpha-galactosidase from Aspergillus terreus (GR) (2009), Appl. Biochem. Biotechnol., 152, 275-285.
[Goulas 2009] Goulas, T.; Goulas, A.; Tzortzis, G.; Gibson, G.R. A novel alpha-galactosidase from Bifidobacterium bifidum with transgalactosylating properties: gene molecular cloning and heterologous expression (2009), Appl. Microbiol. Biotechnol., 82, 471-477.
[Cao 2009a] Cao, Y.; Wang, Y.; Meng, K.; Bai, Y.; Shi, P.; Luo, H.; Yang, P.; Zhou, Z.; Zhang, Z.; Yao, B. A novel protease-resistant alpha-galactosidase with high hydrolytic activity from Gibberella sp. F75: gene cloning, expression, and enzymatic characterization (2009), Appl. Microbiol. Biotechnol., 83, 875-884.
[Sinitsyna 2008] Sinitsyna, O.A.; Fedorova, E.A.; Vakar, I.M.; Kondratieva, E.G.; Rozhkova, A.M.; Sokolova, L.M.; Bubnova, T.M.; Okunev, O.N.; Chulkin, A.M.; Vinetsky, Y.P.; Sinitsyn, A.P. Isolation and characterization of extracellular alpha-galactosidases from Penicillium canescens (2008), Biochemistry (Moscow), 73, 97-106.
[Cao 2008] Cao, Y.; Huang, H.; Meng, K.; Yang, P.; Shi, P.; Wang, Y.; Luo, H.; Zhang, Z.; Wu, N.; Yao, B. Cloning and functional expression of an alpha-galactosidase from Yersinia pestis biovar Microtus str. 91001 (2008), Biosci. Biotechnol. Biochem., 72, 2203-2205.
[Anggraeni 2008] Anggraeni, A.A.; Sakka, M.; Kimura, T.; Ratanakhaokchai, K.; Kitaoka, M.; Sakka, K. Characterization of Bacillus halodurans alpha-galactosidase Mel4A encoded by the mel4A gene (BH2228) (2008), Biosci. Biotechnol. Biochem., 72, 2459-2462.
[Park 2009] Park, J.Y.; Kim, G.H.; Kim, S.S.; Ko, J.M.; Lee, J.J.; Yoo, H.W. Effects of a chemical chaperone on genetic mutations in alpha-galactosidase A in Korean patients with Fabry disease (2009), Exp. Mol. Med., 41, 1-7.
[Zhao 2008] Zhao, H.; Lu, L.; Xiao, M.; Wang, Q.; Lu, Y.; Liu, C.; Wang, P.; Kumagai, H.; Yamamoto, K. Cloning and characterization of a novel alpha-galactosidase from Bifidobacterium breve 203 capable of synthesizing Gal-alpha-1,4 linkage (2008), FEMS Microbiol. Lett., 285, 278-283.
[Viana 2009] Viana, P.A.; de Rezende, S.T.; Passos, F.M.; Oliveira, J.S.; Teixeira, K.N.; Santos, A.M.; Bemquerer, M.P.; Rosa, J.C.; Santoro, M.M.; Guimaraes, V.M. Debaryomyces hansenii UFV-1 intracellular alpha-galactosidase characterization and comparative studies with the extracellular enzyme (2009), J. Agric. Food Chem., 57, 2515-2522.
[Dhananjay 2009] Dhananjay, S.K.; Mulimani, V.H. Three-phase partitioning of alpha-galactosidase from fermented media of Aspergillus oryzae and comparison with conventional purification techniques (2009), J. Ind. Microbiol. Biotechnol., 36, 123-128.
[Fialho 2008] Fialho, L.d.S.; Guimaraes, V.M.; Callegari, C.M.; Reis, A.P.; Barbosa, D.S.; Borges, E.E.; Moreira, M.A.; de Rezende, S.T. Characterization and biotechnological application of an acid alpha-galactosidase from Tachigali multijuga Benth. seeds (2008), Phytochemistry, 69, 2579-2585.
[Celem 2008] Celem, E.B.; Onal, S. Purification of alpha-galactosidase by affinity precipitation with alginate (2008), Prep. Biochem. Biotechnol., 38, 348-357.
[Fujimoto 2009] Fujimoto, Z.; Kaneko, S.; Kim, W.D.; Park, G.G.; Momma, M.; Kobayashi, H. The tetramer structure of the glycoside hydrolase family 27 alpha-galactosidase I from Umbelopsis vinacea (2009), Biosci. Biotechnol. Biochem., 73, 2360-2364.
[Guce 2010] Guce, A.I.; Clark, N.E.; Salgado, E.N.; Ivanen, D.R.; Kulminskaya, A.A.; Brumer, H.; Garman, S.C. Catalytic mechanism of human alpha-galactosidase (2010), J. Biol. Chem., 285, 3625-3632.
[Cao 2009b] Cao, Y.; Wang, Y.; Luo, H.; Shi, P.; Meng, K.; Zhou, Z.; Zhang, Z.; Yao, B. Molecular cloning and expression of a novel protease-resistant GH-36 alpha-galactosidase from Rhizopus sp. F78 ACCC 30795 (2009), J. Microbiol. Biotechnol., 19, 1295-1300.
[Balabanova 2010] Balabanova, L.A.; Bakunina, I.Y.; Nedashkovskaya, O.I.; Makarenkova, I.D.; Zaporozhets, T.S.; Besednova, N.N.; Zvyagintseva, T.N.; Rasskazov, V.A. Molecular characterization and therapeutic potential of a marine bacterium Pseudoalteromonas sp. KMM 701 alpha-galactosidase (2010), Mar. Biotechnol., 12, 111-120.
[Ferreira 2011] Ferreira, J.G.; Reis, A.P.; Guimaraes, V.M.; Falkoski, D.L.; Fialho, L.d.a..S.; de Rezende, S.T. Purification and characterization of Aspergillus terreus alpha-galactosidases and their use for hydrolysis of soymilk oligosaccharides (2011), Appl. Biochem. Biotechnol., 164, 1111-1125.
[Zhou 2010] Zhou, J.; Shi, P.; Huang, H.; Cao, Y.; Meng, K.; Yang, P.; Zhang, R.; Chen, X.; Yao, B. A new beta-galactosidase from symbiotic Flavobacterium sp. TN17 reveals four residues essential for beta-galactosidase activity of gastrointestinal bacteria (2010), Appl. Microbiol. Biotechnol., 88, 1297-1309.
[Nakai 2010] Nakai, H.; Baumann, M.J.; Petersen, B.O.; Westphal, Y.; Hachem, M.A.; Dilokpimol, A.; Duus, J.?.; Schols, H.A.; Svensson, B. Aspergillus nidulans alpha-galactosidase of glycoside hydrolase family 36 catalyses the formation of alpha-galacto-oligosaccharides by transglycosylation (2010), FEBS J., 277, 3538-3551.
[Fernandez-Leiro 2010b] Fernandez-Leiro, R.; Pereira-Rodriguez, A.; Cerdan, M.E.; Becerra, M.; Sanz-Aparicio, J. Structural analysis of Saccharomyces cerevisiae alpha-galactosidase and its complexes with natural substrates reveals new insights into substrate specificity of GH27 glycosidases (2010), J. Biol. Chem., 285, 28020-28033.
[Simila 2010] Simila, J.; Gernig, A.; Murray, P.; Fernandes, S.; Tuohy, M.G. Cloning and expression of a thermostable alpha-galactosidase from the thermophilic fungus Talaromyces emersonii in the methylotrophic yeast Pichia pastoris (2010), J. Microbiol. Biotechnol., 20, 1653-1663.
[Fredslund 2011] Fredslund, F.; Hachem, M.A.; Larsen, R.J.; S?rensen, P.G.; Coutinho, P.M.; Lo Leggio, L.; Svensson, B. Crystal structure of alpha-galactosidase from Lactobacillus acidophilus NCFM: insight into tetramer formation and substrate binding (2011), J. Mol. Biol., 412, 466-480.
[Bakunina 2014] Bakunina, I.Y.; Balabanova, L.A.; Golotin, V.A.; Slepchenko, L.V.; Isakov, V.V.; Rasskazov, V.A. Stereochemical course of hydrolytic reaction catalyzed by alpha-galactosidase from cold adaptable marine bacterium of genus Pseudoalteromonas (2014), Front. Chem., 2, 89.
[Zhou 2012] Zhou, J.; Dong, Y.; Li, J.; Zhang, R.; Tang, X.; Mu, Y.; Xu, B.; Wu, Q.; Huang, Z. Cloning, heterologous expression, and characterization of novel protease-resistant alpha-galactosidase from new Sphingomonas strain (2012), J. Microbiol. Biotechnol., 22, 1532-1539.
[Lukas 2013] Lukas, J.; Giese, A.K.; Markoff, A.; Grittner, U.; Kolodny, E.; Mascher, H.; Lackner, K.J.; Meyer, W.; Wree, P.; Saviouk, V.; Rolfs, A. Functional characterisation of alpha-galactosidase a mutations as a basis for a new classification system in Fabry disease (2013), PLoS Genet., 9, e1003632.
[Merceron 2012] Merceron, R.; Foucault, M.; Haser, R.; Mattes, R.; Watzlawick, H.; Gouet, P. The molecular mechanism of thermostable beta-galactosidases AgaA and AgaB explained by X-ray crystallography and mutational studies (2012), J. Biol. Chem., 287, 39642-39652.
[Saad 2012] Saad, R.R.; Fawzi, E.M. Purification and characterization of a thermostable alpha-galactosidase from Thielavia terrestris NRRL 8126 in solid state fermentation (2012), Acta Biol. Hung., 63, 138-150 .
[Brumer III 1999b] Brumer III, H.; Sims, P.; Sinnott, M. Lignocellulose degradation by Phanerochaete chrysosporium Purification and characterization of the main alpha-galactosidase (1999), Biochem. J., 339, 43-53 .
[Rezessy-Szabo 2007b] Rezessy-Szabo, J.M.; Nguyen, Q.D.; Hoschke, A.; Braet, C.; Hajos, G.; Claeyssens, M. A novel thermostable alpha-galactosidase from the thermophilic fungus Thermomyces lanuginosus CBS 395.62/b purification and characterization (2007), Biochim. Biophys. Acta, 1770, 55-62 .
[Katrolia 2012] Katrolia, P.; Jia, H.; Yan, Q.; Song, S.; Jiang, Z.; Xu, H. Characterization of a protease-resistant alpha-galactosidase from the thermophilic fungus Rhizomucor miehei and its application in removal of raffinose family oligosaccharides (2012), Biores. Technol., 110, 578-586 .
[Bobrov 2013] Bobrov, K.; Borisova, A.; Eneyskaya, E.; Ivanen, D.; Shabalin, K.; Kulminskaya, A.; Rychkov, G. Improvement of the efficiency of transglycosylation catalyzed by alpha-galactosidase from Thermotoga maritima by protein engineering (2013), Biochemistry, 78, 1112-1123 .
[E 2015] E, S.; Potumarthi, R.; A, N.; Mangamoori, L. Purification and characterisation of intracellular alpha-galactosidases from Acinetobacter sp. (2015), 3 Biotech, 5, 925-932 .
[Yang 2015] Yang, D.; Tian, G.; Du, F.; Zhao, Y.; Zhao, L.; Wang, H.; Ng, T.B. A fungal alpha-galactosidase from Pseudobalsamia microspora capable of degrading raffinose family oligosaccharides (2015), Appl. Biochem. Biotechnol., 176, 2157-2169 .
[Citro 2016] Citro, V.; Pena-Garcia, J.; den-Haan, H.; Perez-Sanchez, H.; Del Prete, R.; Liguori, L.; Cimmaruta, C.; Lukas, J.; Cubellis, M.V.; Andreotti, G. Identification of an allosteric binding site on human lysosomal alpha-galactosidase opens the way to new pharmacological chaperones for Fabry disease (2016), PLoS ONE, 11, e0165463 .
[Golotin 2016] Golotin, V.A.; Balabanova, L.A.; Noskova, Y.A.; Slepchenko, L.V.; Bakunina, I.Y.; Vorobieva, N.S.; Terenteva, N.A.; Rasskazov, V.A. Optimization of cold-adapted alpha-galactosidase expression in Escherichia coli (2016), Protein Expr. Purif., 123, 14-18 .
[Sasaki 2021] Sasaki, Y.; Uchimura, Y.; Kitahara, K.; Fujita, K. Characterization of a GH36 alph-D-galactosidase associated with assimilation of gum arabic in Bifidobacterium longum subsp. longum JCM7052 (2021), J. Appl. Glycosci., 68, 47-52 .